Multiple Pathways of TIMP-1-CD63 signaling
Tissue Inhibitors of Metalloproteinases In Cell Signaling. William G. Stetler-Stevenson. Sci Signal. ;1(27):re6-re6. PMC2493614, F2

Multiple Pathways of TIMP-1-CD63 signaling. TIMP-1 and TIMP-4 interact with the tetraspanin CD63, which associates with the β1 subunit of integrin receptors. Downstream of CD63, TIMP-1 inhibits both the intrinsic and extrinsic cell death pathways through activation of the FAK-PI3K pathway. These effects are mediated by activation of the extracellular regulated kinase (ERK). In addition, TIMP-1 inhibits cell growth through a mechanism similar to that of TIMP-2, involving suppression of cyclin D1 and up regulation of p27Kip1. The net effect is hypophosphorylation of pRB and cell cycle arrest in the G1 phase of the cell cycle.

Automatic matches of the figure's words to Homo sapiens gene names (unchecked): PIK3R5, PIK3CD, PIK3CB, PIK3R6, CDKN1B, TIMP1, PIK3R3, PIK3R4, PIK3CA, MAPK1, PIK3CG, CCND2, PTK2, CCND3, CCND1, MAPK3, CD63
